Bark tissue transcriptome analyses of inverted Populus yunnanensis cuttings reveal the crucial role of plant hormones in response to inversion
Bark tissue transcriptome analyses of inverted Populus yunnanensis cuttings reveal the crucial role of plant hormones in response to inversion. An-Pei Zhou, et al. PeerJ. 2019;7:e7740. PMC6777492, F8

(A) Network of unigenes in the turquoise module, which is highly connected to the BU group. The unigenes aligned to the plant hormone signal transduction pathway are amplified to show detail. (B) Network of unigenes in the lightgreen module, which is highly connected to the BI group. (C) Network of unigenes in the darkturquoise and orangered4 modules, which are highly connected to the CU group. (D) Network of unigenes in the paleturquoise module, which is highly connected to the CI group. Each node indicates a gene, and its size indicates the number of hits to this gene. The log2FC values of the unigenes are characterized by five colors: green, showing log2FC < − 2; blue, showing −2 ≤ log2FC < − 1; pink, showing −1 ≤ log2FC ≤ 1; orange, showing 1 < log2FC ≤2; and red, showing 2 < log2FC. The unigene names are provided when Q values < 0.05, and two sizes are used based on different significance levels: the larger indicates a significant expression change at the 0.01 level, and the smaller size indicates a significant expression change at the 0.05 level.
